# SERPINB2
Type: protein
Organism: Homo sapiens
Identifier: P05120
Protein name: Plasminogen activator inhibitor 2

Curated causal relations that act on it:
- F2RL1 (Proteinase-activated receptor 2) increases the expression of SERPINB2 by transcriptional regulation (indirect).
  Evidence (PMID 21072196; Homo sapiens, HEK-293 cell): PAR-2 activation up-regulated four genes more than 5 fold (DUSP6, WWOX, AREG, SERPINB2) and down-regulated another six genes more than 3 fold (TXNIP, RARG, ITGB4, CTSD, MSC and TM4SF15).